Organism: Homo sapiens
Source: ImmPort immune gene lists

Genes (3):
- IFNAR2 (interferon alpha and beta receptor subunit 2)
- IFNGR1 (interferon gamma receptor 1)
- IFNGR2 (interferon gamma receptor 2)

Gene set: Interferon Receptor
